Short-patch BER pathway
Base excision repair capacity in informing healthspan. Boris M. Brenerman, et al. Carcinogenesis. 2014 Dec;35(12):2643-2652. PMC4247524, F1

Short-patch BER pathway. A DNA glycosylase excises an aberrant base (e.g. uracil = U or thymine glycol = Tg). Monofunctional glycosylases create an AP site, which is incised by APE1 (left), whereas bifunctional glycosylases cleave the DNA backbone at the AP site via β-elimination or β,δ-elimination, creating a 3′-terminus that must be removed by APE1 (center) or polynucleotide kinase/phosphatase (PNKP) (right), respectively. Following end-cleanup (highlighted in red), single-nucleotide repair synthesis is conducted by POLβ and nick ligation is carried out by an XRCC1/LIG3α complex (highlighted in blue). See text for additional details.

Automatic matches of the figure's words to Homo sapiens gene names (unchecked): POLB, PNKP, XRCC1, LIG3
Automatic matches of the figure's words to Mus musculus gene names (unchecked): Polb, Pnkp, Xrcc1, Lig3
